CDCA8 (cell division cycle associated 8)
Homo sapiens, PhosphoSitePlus regulatory sites

Protein type: Cell cycle regulation; Nucleolus
UniProt: Q53HL2

Modified sites with a known effect (8):
- T88 phosphorylation: QALEEAAtADLDITE | process: cell cycle regulation; cytoskeletal reorganization | note: chromosome alignment in mitosis | PMID 18243099
- T94 phosphorylation: ATADLDItEINKLTA | process: cell cycle regulation; cytoskeletal reorganization | note: chromosome alignment in mitosis | PMID 18243099
- K143 methylation: NLQTARVkRCPPSKK | process: cell cycle regulation; carcinogenesis, induced; chromatin organization, altered; cell growth, induced; cytoskeletal reorganization; signaling pathway regulation | note: regulates AurkB signaling | PMID 37945831
- T169 phosphorylation: KRSSRANtVTPAVGR | domain Borealin | process: cell cycle regulation; cytoskeletal reorganization | note: chromosome alignment in mitosis | PMID 18243099
- S219 phosphorylation: YNISGNGsPLADSKE | domain Borealin | function: protein degradation | process: cell cycle regulation | PMID 20803554; 22383538
- T230 phosphorylation: DSKEIFLtVPVGGGE | domain Borealin | function: molecular association, regulation; protein conformation; phosphorylation | process: cell cycle regulation; cytoskeletal reorganization | protein binding: Borealin (induced) | note: stimulates phosphorylation of CENPA S7; important for chromosome alignment; chromosome alignment in mitosis | PMID 18243099; 19530738
- S275 phosphorylation: RLAQICSsIRTHK__ | domain Borealin | process: cell growth, altered | PMID 17483322
- T278 phosphorylation: QICSSIRtHK_____ | process: cell growth, altered | PMID 17483322
